Participants:
- (3Z)-octenoyl-CoA [cis-3-octenoyl-CoA(4−)]: CHEBI:85640; formula C29H44N7O17P3S, charge -4; SMILES CCCC/C=C\CC(=O)SCCNC(=O)CCNC(=O)[C@H](O)C(C)(C)COP(=O)([O-])OP(=O)([O-])OC[C@H]1O[C@@H](n2cnc3c(N)ncnc32)[C@H](O)[C@@H]1OP(=O)([O-])[O-]
- (2E)-octenoyl-CoA [trans-oct-2-enoyl-CoA(4−)]: CHEBI:62242; formula C29H44N7O17P3S, charge -4; SMILES CCCCC/C=C/C(=O)SCCNC(=O)CCNC(=O)[C@H](O)C(C)(C)COP(=O)([O-])OP(=O)([O-])OC[C@H]1O[C@@H](n2cnc3c(N)ncnc32)[C@H](O)[C@@H]1OP(=O)([O-])[O-]
Reaction SMILES (left to right): CCCC/C=C\CC(=O)SCCNC(=O)CCNC(=O)[C@H](O)C(C)(C)COP(=O)([O-])OP(=O)([O-])OC[C@H]1O[C@@H](N2C=NC3=C2N=CN=C3N)[C@H](O)[C@@H]1OP(=O)([O-])[O-]>>CCCCC/C=C/C(=O)SCCNC(=O)CCNC(=O)[C@H](O)C(C)(C)COP(=O)([O-])OP(=O)([O-])OC[C@H]1O[C@@H](N2C=NC3=C2N=CN=C3N)[C@H](O)[C@@H]1OP(=O)([O-])[O-]
Status: approved, chemically balanced.

Enzymes curated in Swiss-Prot (6 proteins, 3 organisms):
- Homo sapiens (Human): ECI2, Enoyl-CoA delta isomerase 2 (O75521; physiological direction left-to-right; experimental; PMID:10419495); ECI1, Enoyl-CoA delta isomerase 1, mitochondrial (P42126; physiological direction left-to-right; experimental; PMID:7818490, PMID:26474213)
- Rattus norvegicus (Rat): Eci1, Enoyl-CoA delta isomerase 1, mitochondrial (P23965; physiological direction left-to-right; experimental; PMID:11781327); Eci2, Enoyl-CoA delta isomerase 2 (Q5XIC0; physiological direction left-to-right; by similarity)
- Mus musculus (Mouse): Eci1, Enoyl-CoA delta isomerase 1, mitochondrial (P42125; physiological direction left-to-right; by similarity); Eci2, Enoyl-CoA delta isomerase 2 (Q9WUR2; physiological direction left-to-right; by similarity)

Literature: PMID:7818490, PMID:11781327, PMID:10419495

These participants make up RHEA:46044: (3Z)-octenoyl-CoA = (2E)-octenoyl-CoA
Gene Ontology function: GO:0004165 delta(3)-delta(2)-enoyl-CoA isomerase activity
Cross-references: Reactome R-HSA-6809808.4
Specific form of: a (3Z)-enoyl-CoA = a 4-saturated (2E)-enoyl-CoA (RHEA:45900)
